# Cevipabulin fumarate (USAN)
KEGG drug D06576
Also called: Cevipabulin fumarate dihydrate

## Properties
Formula: C18H18ClF5N6O. C4H4O4. 2H2O
Exact mass: 616.1472
Mol weight: 616.92

## Efficacy
Antineoplastic, Tubulin polymerization inhibitor

## Pathways of the targets
Gap junction (hsa04540)

## Classification
Target-based classification of drugs > Not elsewhere classified > Cellular process > Cytoskeleton > TUBB

## Comment
Chemical structure group: DG01413

## Cross-references
CAS: 849550-69-2
PubChem: 47208232
LigandBox: D06576
